Organism: Homo sapiens

Regulation collected from pathway and interaction resources:
- ATM (Serine-protein kinase ATM) acts on [this gene product] [SPIKE; PMID 17525332]
- ATR (Serine/threonine-protein kinase ATR) acts on [this gene product] [SPIKE; PMID 18077418]
- AR (Androgen receptor) regulates transcription of [this gene product] [HTRIdb; PMID 20610535]
- ESR2 (Estrogen receptor beta) regulates transcription of [this gene product] [PAZAR; PMID 21235772]
- TP53 (Cellular tumor antigen p53) regulates transcription of [this gene product] [JASPAR, PAZAR, DoRothEA confidence C; PMID 21394211]
- ZNF263 (Zinc finger protein 263) regulates transcription of [this gene product] [ENCODE-proximal, HOCOMOCO, JASPAR, PAZAR, ReMap, DoRothEA confidence B; PMID 19887448]
- Binding partners, no direction known: ATXN1 [HPRD, IntAct, SPIKE; PMID 16713569, 32814053, 17145710]

Intercellular roles and location: intracellular

Target: AHDC1
Identifier: Q5TGY3
Protein name: Transcription factor Gibbin